PRMT3: pathway-derived functional interactions
Reactome functional interaction network. Organism: Homo sapiens.

PRMT3 acts on [catalysis] RPS2.
PRMT3 is acted on by [expression control] CTCF, E2F1, USF1.